MNXR110443: auramycinone:NADP+ 7-oxidoreductase

Reaction: Auramycinone + NADP(+) = H(+) + auraviketone + NADPH
Mass and charge balanced.
Compounds:
- Auramycinone (MNXM10752; chebi:31244), C21H18O8, charge 0, SMILES COC(=O)[C@@H]1C2=CC3=C(C(=O)C4=C(O)C=CC=C4C3=O)C(O)=C2[C@@H](O)C[C@@]1(C)O
- NADP(+) (MNXM5; chebi:58349), C21H25N7O17P3, charge -3, SMILES NC(=O)C1=CC=C[N+]([C@@H]2O[C@H](COP(=O)([O-])OP(=O)([O-])OC[C@H]3O[C@@H](N4C=NC5=C4N=CN=C5N)[C@H](OP(=O)([O-])[O-])[C@@H]3O)[C@@H](O)[C@H]2O)=C1
- H(+) (MNXM1; mnx:PROTON), H, charge 1, SMILES [H+]
- auraviketone (MNXM7085; metacycM:CPD-15807), C21H16O8, charge 0, SMILES COC(=O)[C@@H]1C2=C(C(=O)C[C@@]1(C)O)C(O)=C1C(=O)C3=C(C=CC=C3O)C(=O)C1=C2
- NADPH (MNXM738702; chebi:57783), C21H26N7O17P3, charge -4, SMILES NC(=O)C1=CN([C@@H]2O[C@H](COP(=O)([O-])OP(=O)([O-])OC[C@H]3O[C@@H](N4C=NC5=C4N=CN=C5N)[C@H](OP(=O)([O-])[O-])[C@@H]3O)[C@@H](O)[C@H]2O)C=CC1
EC numbers: 1.1.1.362 (aklaviketone reductase)

The same reaction in each source database:
- KEGG R06677 (auramycinone:NADP+ 7-oxidoreductase): Auraviketone + NADPH + H+ <=> Auramycinone + NADP+
- ModelSEED rxn39747 (auramycinone:NADP+ 7-oxidoreductase): NADPH + H+ + Auraviketone = NADP + Auramycinone
